Pathway figure: FGFR Inhibitors in Oncology: Insight on the Management of Toxicities in Clinical Practice
Paper: FGFR Inhibitors in Oncology: Insight on the Management of Toxicities in Clinical Practice. Anuhya Kommalapati, et al. Cancers (Basel). 2021 Jun;13(12):2968. PMC8231807, F1
Text mining of the figure suggests these Homo sapiens genes: KRAS, BRAF, MTOR, CYP24A1, FGF19

Caption: (A) Mechanism of action of FGFR inhibitors and FGFR signaling pathway: FGFR inhibitors act by inhibiting the FGFR downstream signaling pathway (B) Pathophysiology of FGFR-inhibitor-associated hyperphosphatemia: In kidneys, FGFR inhibitors target FGF23 ligand and FGFR1 receptor complex in the presence of klotho. Activation of the FGF23-FGFR1 pathway leads to inhibition of 25-OH vitamin D activation and degradation of 1, 25 (OH)2 vitamin D. FGFR inhibitors block the catabolism of 1, 25 (OH)2 vitamin D, and sodium-phosphate co-transporters in the proximal renal tubule cell thereby leading to hyperphosphatemia. (C) Pathophysiology of FGFR inhibitor-associated diarrhea: The FGFR4/FGF19/ERK1/2 pathway potentiates the conversion of cholesterol to bile acid in the liver. FGFR inhibitors block the conversion of cholesterol to bile acid thereby leading to altered bile acid metabolism.
